# C1x-C1y:*-O1a:C1y+C8y-C1z+C8y; C1y-C1z:*-O1a:C1x+C5x+N1y-C1y+C5x+N1y
KEGG reaction class RC03173 (atom-type changes at the reaction centre, the different atoms and the matched atoms)

Substrate-product pairs:
  Fumitremorgin C / 12alpha,13alpha-Dihydroxyfumitremorgin C

Reactions:
  Fumitremorgin C + 2 [Reduced NADPH---hemoprotein reductase] + 2 Oxygen <=> 12alpha,13alpha-Dihydroxyfumitremorgin C + 2 [Oxidized NADPH---hemoprotein reductase] + 2 H2O (R10414)

Pathways:
  Staurosporine biosynthesis (rn00404)
  Metabolic pathways (rn01100)
  Biosynthesis of secondary metabolites (rn01110)

Orthologs:
  fumitremorgin C monooxygenase [EC:1.14.14.119] (K17826)
